L-lysine biosynthesis via DAP pathway in Petrotoga mobilis (strain DSM 10674 / SJ95)

Class: Amino-acid biosynthesis

Sub-pathway: LL-2,6-diaminopimelate from (S)-tetrahydrodipicolinate (acetylase route)
Step 1 of 3: 2,3,4,5-tetrahydropyridine-2,6-dicarboxylate N-acetyltransferase, gene dapH (Pmob_1222), UniProt A9BHR6, EC 2.3.1.89
  (S)-2,3,4,5-tetrahydrodipicolinate + acetyl-CoA + H2O = L-2-acetamido-6-oxoheptanedioate + CoA [RHEA:13085]
  Evidence for the pathway: by sequence model
